Ckmt2 (MGI:MGI:1923972)
GO-CAM causal activity model. Organism: Mus musculus.

Annotated activities:
- Ckmt2 has creatine kinase activity [PMID 11459927]
- Ckmt2 acts causally upstream of or within phosphocreatine metabolic process [PMID 11459927]
Other statements:
- Ckmt2 (located in mitochondrion) [PMID 18614015]